Xylan degradation in Thermoanaerobacterium saccharolyticum

Class: Glycan degradation

Member: Endo-1,4-beta-xylanase A, gene xynA, UniProt P36917, EC 3.2.1.8
  Endohydrolysis of (1->4)-beta-D-xylosidic linkages in xylans.
Member: Beta-xylosidase, gene xynB, UniProt P36906, EC 3.2.1.37
  Hydrolysis of (1->4)-beta-D-xylans, to remove successive D-xylose residues from the non-reducing termini.
  Function: Has hydrolytic activity towards xylopentaose, xylotriose, xylobiose and P-nitrophenyl-beta-D-xylopyranoside, but has no activity toward xylan.
